Membrane Lipid Metabolism in Acetobacter tropicalis
Subsystem of Ankrah2021 - Genome scale metabolic model of Drosophila gut microbe Acetobacter tropicalis (BioModels MODEL2002040004), a genome-scale metabolic model of Acetobacter tropicalis. It holds 20 reactions and 5 genes.

1. Beta-ketoacyl-ACP synthase (2), EC 2.3.1.180
   Acetyl-CoA + H+ + Malonyl-[acyl-carrier protein] -> Acetoacetyl-ACP + CO2 + CoA  (cytoplasm)
   Genes: AtDm6_2380

2. 3-cis-2-trans-enoyl-CoA isomerase, EC 5.3.3.8
   Hexadecenoyl-CoA (n-C16:1CoA) <-> Trans-Hexadec-2-enoyl-CoA  (cytoplasm)
   Genes: AtDm6_1933

3. 3-hydroxyacyl-CoA dehydratase (3-hydroxyhexadecanoyl-CoA), EC 4.2.1.74, 4.2.1.17
   (S)-3-Hydroxyhexadecanoyl-CoA <-> H2O + Trans-Hexadec-2-enoyl-CoA  (cytoplasm)
   Genes: AtDm6_1933 or AtDm6_1935

4. 3-cis-2-trans-enoyl-CoA isomerase, EC 5.3.3.8
   Octadecenoyl-CoA (n-C18:1CoA) <-> Trans-Octadec-2-enoyl-CoA  (cytoplasm)
   Genes: AtDm6_1933

5. 3-hydroxyacyl-CoA dehydratase (3-hydroxyoctadecanoyl-CoA), EC 4.2.1.134, 4.2.1.17
   3-Hydroxyoctadecanoyl-CoA <-> H2O + Trans-Octadec-2-enoyl-CoA  (cytoplasm)
   Genes: AtDm6_1933 or AtDm6_1935

6. 3-cis-2-trans-enoyl-CoA isomerase, EC 5.3.3.8
   Tetradecenoyl-CoA (n-C14:1CoA) <-> Trans-Tetradec-2-enoyl-CoA  (cytoplasm)
   Genes: AtDm6_1933

7. 3-hydroxyacyl-CoA dehydratase (3-hydroxytetradecanoyl-CoA), EC 4.2.1.74, 4.2.1.17
   (S)-3-Hydroxytetradecanoyl-CoA <-> H2O + Trans-Tetradec-2-enoyl-CoA  (cytoplasm)
   Genes: AtDm6_1933 or AtDm6_1935

8. 3-hydroxyacyl-CoA dehydrogenase (acetoacetyl-CoA), EC 1.1.1.35, 1.1.1.157
   Acetoacetyl-CoA + H+ + NADH <-> (S)-3-Hydroxybutanoyl-CoA + NAD+  (cytoplasm)
   Genes: AtDm6_1933 or AtDm6_2756

9. 3-hydroxyacyl-CoA dehydratase (3-hydroxybutanoyl-CoA), EC 4.2.1.55, 4.2.1.150, 4.2.1.17
   (S)-3-Hydroxybutanoyl-CoA <-> Crotonoyl-CoA + H2O  (cytoplasm)
   Genes: AtDm6_1933 or AtDm6_1935 or AtDm6_3246

10. 3-hydroxyacyl-CoA dehydrogenase (3-oxohexanoyl-CoA), EC 1.1.1.35, 1.1.1.211
   3-Oxohexanoyl-CoA + H+ + NADH <-> (S)-3-Hydroxyhexanoyl-CoA + NAD+  (cytoplasm)
   Genes: AtDm6_1933 or AtDm6_2756

11. 3-hydroxyacyl-CoA dehydratase (3-hydroxyhexanoyl-CoA), EC 4.2.1.74, 4.2.1.17
   (S)-3-Hydroxyhexanoyl-CoA <-> H2O + trans-Hex-2-enoyl-CoA  (cytoplasm)
   Genes: AtDm6_1933 or AtDm6_1935

12. 3-hydroxyacyl-CoA dehydrogenase (3-oxooctanoyl-CoA), EC 1.1.1.35, 1.1.1.211
   3-Oxooctanoyl-CoA + H+ + NADH <-> (S)-3-Hydroxyoctanoyl-CoA + NAD+  (cytoplasm)
   Genes: AtDm6_1933 or AtDm6_2756

13. 3-hydroxyacyl-CoA dehydratase (3-hydroxyoctanoyl-CoA), EC 4.2.1.74, 4.2.1.17
   (S)-3-Hydroxyoctanoyl-CoA <-> H2O + Trans-Oct-2-enoyl-CoA  (cytoplasm)
   Genes: AtDm6_1933 or AtDm6_1935

14. 3-hydroxyacyl-CoA dehydrogenase (3-oxodecanoyl-CoA), EC 1.1.1.35, 1.1.1.211
   3-Oxodecanoyl-CoA + H+ + NADH <-> (S)-3-Hydroxydecanoyl-CoA + NAD+  (cytoplasm)
   Genes: AtDm6_1933 or AtDm6_2756

15. 3-hydroxyacyl-CoA dehydratase (3-hydroxydecanoyl-CoA), EC 4.2.1.74, 4.2.1.17
   (S)-3-Hydroxydecanoyl-CoA <-> Trans-Dec-2-enoyl-CoA + H2O  (cytoplasm)
   Genes: AtDm6_1933 or AtDm6_1935

16. 3-hydroxyacyl-CoA dehydrogenase (3-oxododecanoyl-CoA), EC 1.1.1.35, 1.1.1.211
   3-Oxododecanoyl-CoA + H+ + NADH <-> (S)-3-Hydroxydodecanoyl-CoA + NAD+  (cytoplasm)
   Genes: AtDm6_1933 or AtDm6_2756

17. 3-hydroxyacyl-CoA dehydratase (3-hydroxydodecanoyl-CoA), EC 4.2.1.74, 4.2.1.17
   (S)-3-Hydroxydodecanoyl-CoA <-> Trans-Dodec-2-enoyl-CoA + H2O  (cytoplasm)
   Genes: AtDm6_1933 or AtDm6_1935

18. 3-hydroxyacyl-CoA dehydrogenase (3-oxotetradecanoyl-CoA), EC 1.1.1.35, 1.1.1.211
   3-Oxotetradecanoyl-CoA + H+ + NADH <-> (S)-3-Hydroxytetradecanoyl-CoA + NAD+  (cytoplasm)
   Genes: AtDm6_1933 or AtDm6_2756

19. 3-hydroxyacyl-CoA dehydrogenase (3-oxohexadecanoyl-CoA), EC 1.1.1.35, 1.1.1.211
   3-Oxohexadecanoyl-CoA + H+ + NADH <-> (S)-3-Hydroxyhexadecanoyl-CoA + NAD+  (cytoplasm)
   Genes: AtDm6_1933 or AtDm6_2756

20. 3-hydroxyacyl-CoA dehydrogenase (3-oxooctadecanoyl-CoA), peroxisomal, EC 1.1.1.35
   3-Oxooctadecanoyl-CoA + H+ + NADH <-> 3-Hydroxyoctadecanoyl-CoA + NAD+  (cytoplasm)
   Genes: AtDm6_1933 or AtDm6_2756